MNXR118915: Delta(3)-Delta(2)-enoyl-CoA isomerase

Reaction: trans-2-undecenoyl-CoA = (3E)-undec-3-enoyl-CoA
Mass and charge balanced.
EC numbers: 5.3.3.8 (Delta(3)-Delta(2)-enoyl-CoA isomerase)

The same reaction in each source database:
- MetaCyc RXN-14777: (3E)-undec-3-enoyl-CoA <=> (2E)-undec-2-enoyl-CoA
- ModelSEED rxn41686: (3E)-undec-3-enoyl-CoA = (3E)-undec-2-enoyl-CoA
